Organism: Homo sapiens

Regulation collected from pathway and interaction resources:
- CADM3 (Cell adhesion molecule 3) acts on [this gene product] [Cellinker; PMID 32589946]
- FCER1A (High affinity immunoglobulin epsilon receptor subunit alpha) acts on [this gene product] [Cellinker; PMID 32589946]

Intercellular roles and location: adhesion, cell adhesion, cell surface, intracellular, plasma membrane, plasma membrane transmembrane, receptor, transmembrane, transmembrane predicted

Target: PEAR1
Identifier: Q5VY43
Protein name: Platelet endothelial aggregation receptor 1